# TGM2
Organism: Homo sapiens
Protein name: Protein-glutamine gamma-glutamyltransferase 2

Ligands in cell-cell communication lists:
1. ADGRG1 (Adhesion G protein-coupled receptor G1): listed by ConnectomeDB2025; most lists have ligand and receptor the other way round; inferred from the human pair; PMID 16757564